One subsystem of Curated model of A. baumannii AYE (BioModels MODEL2406250007), a genome-scale metabolic model of Acinetobacter baumannii AYE: 18 reactions and 13 genes.

reaction | equation | compartment | EC | gene rule | PMID
CADH | Creatinine + H2O ⇌ Sarcosine + Urea CH4N2O | cytosol | - | p3ABAYE0029 | -
PY5CCR | L 1 Pyrroline 3 hydroxy 5 carboxylate + NADH → Trans 4 Hydroxy L proline + NAD+ | cytosol | - | ABAYE_RS12710 or ABAYE_RS15715 | -
PY5CCR2 | L 1 Pyrroline 3 hydroxy 5 carboxylate + NADPH → Trans 4 Hydroxy L proline + NADP+ | cytosol | - | ABAYE_RS12710 or ABAYE_RS15715 | -
PROR | L-Proline ⇌ D-Proline | cytosol | - | ABAYE_RS12025 | -
Arginine succinyltransferase | L-Arginine + Succinyl-CoA → CoA + H+ + N2-Succinyl-L-arginine | cytosol | 2.3.1.109 | ABAYE_RS02285 | -
Succinylarginine dihydrolase | 2 H2O + 2 H+ + N2-Succinyl-L-arginine → CO2 + 2 Ammonium + N2-Succinyl-L-ornithine | cytosol | 3.5.3.23 | ABAYE_RS02295 | -
Succinylornithine transaminase | 2-Oxoglutarate + N2-Succinyl-L-ornithine → L-Glutamate + N2-Succinyl-L-glutamate 5-semialdehyde | cytosol | 2.6.1.81 | ABAYE_RS02280 | -
P5CCD | L-Glutamate + H+ + NADH → L-Glutamate 5-semialdehyde + NAD+ + Phosphate | cytosol | - | putA [ABAYE_RS10755] | -
Succinylglutamic semialdehyde dehydrogenase | H2O + NAD+ + N2-Succinyl-L-glutamate 5-semialdehyde → 2 H+ + NADH + N2-Succinyl-L-glutamate | cytosol | 1.2.1.71 | ABAYE_RS02290 | -
Succinylglutamate desuccinylase | H2O + N2-Succinyl-L-glutamate → L-Glutamate + Succinate | cytosol | 3.5.1.96 | ABAYE_RS02300 | -
Arginyl-tRNA synthetase | L-Arginine + ATP + TRNA(Arg) ⇌ AMP + L-Arginyl-tRNA(Arg) + Diphosphate | cytosol | 6.1.1.19 | ABAYE_RS18530 | -
Proline dehydrogenase | FAD + L-Proline → 1-Pyrroline-5-carboxylate + FADH2 + H+ | cytosol | 1.5.-.-, 1.5.99.8 | putA [ABAYE_RS10755] | -
1-pyrroline-5-carboxylate dehydrogenase | 1-Pyrroline-5-carboxylate + 2 H2O + NAD+ → L-Glutamate + H+ + NADH | cytosol | 1.5.1.12, 1.2.1.88 | putA [ABAYE_RS10755] | -
L-1-pyrroline-3-hydroxy-5-carboxylate dehydrogenase | L 1 Pyrroline 3 hydroxy 5 carboxylate + 2 H2O + NAD+ → L erythro 4 Hydroxyglutamate + H+ + NADH | cytosol | 1.5.1.12, 1.2.1.88, 1.5.1.- | putA [ABAYE_RS10755] | -
L erythro 4 Hydroxyglutamate2 oxoglutarate aminotransferase | 2-Oxoglutarate + L erythro 4 Hydroxyglutamate → 4 Hydroxy 2 oxoglutarate + L-Glutamate | cytosol | 2.6.1.23 | ABAYE_RS05270 | -
P5CDEG | L erythro 4 Hydroxyglutamate + NAD+ ⇌ L 4 Hydroxyglutamate semialdehyde + NADH | cytosol | - | putA [ABAYE_RS10755] | -
Prolyl-tRNA synthetase | ATP + L-Proline + TRNA(Pro) → AMP + Diphosphate + L-Prolyl-tRNA(Pro) | cytosol | 6.1.1.15 | ABAYE_RS03855 | -
PY5CDHE | L 1 Pyrroline 3 hydroxy 5 carboxylate + 2 H2O + NADP+ → L erythro 4 Hydroxyglutamate + H+ + NADPH | cytosol | - | putA [ABAYE_RS10755] | -

Subsystem: Arginine and proline metabolism